uronolactonase
EC 3.1.1.19
Class: Hydrolases > Acting on ester bonds > Carboxylic-ester hydrolases
Systematic name: D-glucurono-6,2-lactone lactonohydrolase
Also called: glucuronolactonase

[Reaction]
  D-glucurono-6,2-lactone + H2O = D-glucuronate

[Reactions in KEGG]
  D-Glucuronolactone + H2O <=> D-Glucuronate (R01483)
  D-Glucurono-6,2-lactone + H2O <=> D-Glucuronate (R01484)

[Substrates]
  D-glucurono-6,2-lactone; H2O

[Products]
  D-glucuronate

[Pathways]
  Ascorbate and aldarate metabolism (map00053)
  Metabolic pathways (map01100)

[History]
  EC 3.1.1.19 created 1961

[References]
  WINKELMAN J and LEHNINGER AL. Aldono- and uronolactonases of animal tissues. J Biol Chem 233:794-9 (1958) PMID:13587494
